MNXR193220: cysteine desulfurase

Reaction: L-alanine + a [cytidylyl molybdenum cofactor chaperone]-cytidylyl molybdenum cofactor (sulfo-dioxo) + Acceptor + H2O = a [cytidylyl molybdenum cofactor chaperone]-cytidylyl molybdenum cofactor + a reduced two electron carrier + L-cysteine
Not balanced or not checked.
EC numbers: 2.8.1.7 (cysteine desulfurase)

The same reaction in each source database:
- MetaCyc RXN-21560: L-cysteine + a [cytidylyl molybdenum cofactor chaperone]-cytidylyl molybdenum cofactor + a reduced two electron carrier => L-alanine + a [cytidylyl molybdenum cofactor chaperone]-cytidylyl molybdenum cofactor (sulfo-dioxo) + H2O + an oxidized electron carrier
